Reactions and enzymes of one metabolic pathway
-  (EC 1.5.1); pyrroline-5-carboxylate reductase (EC 1.5.1.2) [Homo sapiens PYCR1, PYCR2, PYCR3; Mus musculus Pycr1, Pycr2, Pycr3; Saccharomyces cerevisiae S288C PRO3; Escherichia coli K-12 proC; Arabidopsis thaliana PROC1; Bacillus subtilis subsp. subtilis str. 168 proH, proI, proG]: DELTA1-piperideine-6-carboxylate + NADPH = L-pipecolic acid + NADP+
   note: natural substrates
   ids: MetaCyc RXN-16267; BRENDA BS259228,BS461632
- no enzyme assigned: acetyl-CoA + malonyl-CoA = L-2-aminodecanoate
   note: natural substrates
   ids: MetaCyc RXN-16666
- no enzyme assigned: L-lysine = 1-piperideine 6-carboxylate
   note: natural substrates
   ids: MetaCyc RXN-16669
-  (EC 2.1.1): S-adenosyl-L-methionine + 9-N-hydroxy-L-tryptophan = 9-N-methoxy-tryptophan + S-adenosyl-L-homocysteine + H+
   note: natural substrates
   ids: MetaCyc RXN-16680
-  (EC 1.14.13): L-2-aminodecanoate + NADPH + H+ + dioxygen = L-2-amino-8-hydroxydecanoate + NADP+ + H2O
   note: natural substrates
   ids: MetaCyc RXN-16681
-  (EC 1.14.13): L-tryptophan + dioxygen + NADPH + H+ = 9-N-hydroxy-L-tryptophan + NADP+ + H2O
   note: natural substrates
   ids: MetaCyc RXN-16764
-  (EC 6.3.2): L-pipecolate + soluble [acyl-carrier protein] + ATP = D-pipecolyl-[acp] + AMP + diphosphate
   note: natural substrates, generic, protein
   ids: MetaCyc RXN-16682
-  (EC 6.3.2): D-pipecolyl-[acp] + 9-N-methoxy-tryptophan + L-2-amino-8-oxodecanoate + L-isoleucine + ATP = apicidin-[acp] + AMP + diphosphate + H+
   note: natural substrates
   ids: MetaCyc RXN-16683
-  (EC 1.1.1): L-2-amino-8-hydroxydecanoate + NADP+ = L-2-amino-8-oxodecanoate + NADPH + H+
   note: natural substrates
   ids: MetaCyc RXN-16667
-  (EC 6.3.2): apicidin-[acp] = apicidin + soluble [acyl-carrier protein]
   note: natural substrates, generic, protein
   ids: MetaCyc RXN-16684
Gene names in square brackets are Swiss-Prot proteins with that EC number.

Pathway: apicidin biosynthesis (MetaCyc pathway; reactions matched in BKMS-react)